Curated chemical-gene interactions, Comparative Toxicogenomics Database
Organism: Homo sapiens

The compound results in decreased expression of mRNA:
- APP (PMID 32926499)

The compound results in decreased expression of protein:
- APP (PMID 32926499)

Effects on cell and tissue processes:
- the compound inhibits the reaction [APP protein affects determination of adult lifespan] (PMID 32926499)
- the compound inhibits the reaction [APP protein results in decreased locomotion involved in locomotory behavior] (PMID 32926499)

Compound: vitexin (MeSH C032731)
